Inositol phosphate metabolism

Organism: Cryptosporidium muris RN66
Source: Library of Apicomplexan Metabolic Pathways (LAMP)

Enzymes:
- Phosphatidylinositol 3-kinase; EC Number: 2.7.1.137; Gene id: CMU_008130
- Phosphatidylinositol 3-kinase; EC Number: 2.7.1.137; Gene id: CMU_008980
- 1-Phosphatidylinositol 4-kinase; EC Number: 2.7.1.67; Gene id: CMU_031450
- 1-Phosphatidylinositol 4-kinase; EC Number: 2.7.1.67; Gene id: CMU_041860
- 1-phosphatidylinositol-4-phosphate 5-kinase; EC Number: 2.7.1.68; Gene id: CMU_007260
- 1-phosphatidylinositol-4-phosphate 5-kinase; EC Number: 2.7.1.68; Gene id: CMU_023830
- 1-phosphatidylinositol-4-phosphate 5-kinase; EC Number: 2.7.1.68; Gene id: CMU_036780
- CDP diacylglycerol-inositol 3-phosphatidyltransferase; EC Number: 2.7.8.11; Gene id: CMU_024500
- Inositol 1-phosphatase; EC Number: 3.1.3.25; Gene id: CMU_036680
- Phosphoinositide 5-phosphatase; EC Number: 3.1.3.36; Gene id: CMU_010150
- Phosphoinositide phospholipase C; EC Number: 3.1.4.11; Gene id: CMU_017610
- SEC14; EC Number: none; Gene id: CMU_005840
- Phosphoinositide binding protein; EC Number: none; Gene id: CMU_014100
- Phosphoinositide binding protein; EC Number: none; Gene id: CMU_016290
- SEC14; EC Number: none; Gene id: CMU_035960
- SEC14; EC Number: none; Gene id: CMU_043210
- substrate 1-D-myo-inositol-3P, from Host?
- substrate CDP-diacylglycerol, from Phosphatidylethanolamine and phosphatidylserine metabolism

Sources of metabolites
